Data on one enzyme class from the literature (BRENDA) (part 2 of 5)
Reaction: Hydrolysis of terminal, non-reducing (2->1)- and (2->6)-linked beta-D-fructofuranose residues in fructans

Substrates and products (continued):
- levan-type fructan + H2O -> beta-D-fructose + ?; Arabidopsis thaliana [De Coninck 2005]
- levan-type fructans (beta-2,6) + H2O -> D-fructose (best substrate); Beta vulgaris [Van den Ende 2003]
- levanbiose + H2O -> beta-D-fructose; Triticum aestivum [Van Riet 2006]
- levanohexaose + 6 H2O -> 6 beta-D-fructofuranose (levanopentaose, levanotetraose, levanotriose, levanobiose and levan are intermediate products); Aspergillus awamori [Kulminskaya 2003]
- levanopentaose + 4 H2O -> 5 beta-D-fructofuranose (levanotetraose, levanotriose, levanobiose and levan are intermediate products); Aspergillus awamori [Kulminskaya 2003]
- levanotetraose + 3 H2O -> 4 beta-D-fructofuranose (levanotriose, levanobiose and levan are intermediate products); Aspergillus awamori [Kulminskaya 2003]
- levanotriose + 2 H2O -> 3 beta-D-fructofuranose (levanobiose and levan are intermediate products); Aspergillus awamori [Kulminskaya 2003]
- neokestin + H2O -> D-fructose; Avena sativa [Henson 1996]
- neokestose + H2O -> ? (7% activity compared to 1-kestose); Arctium lappa [Ueno 2011]
- neokestose + H2O -> ? (preferred substrate); Asparagus officinalis [Ueno 2018]
- neokestose + H2O -> beta-D-fructose + ?; Beta vulgaris, Arabidopsis thaliana, Cichorium intybus [Van den Ende 2004]
- neokestose + H2O -> beta-D-fructose + sucrose (4% activity of isoform w1 and 3% of w2 in comparison to substrate 1-kestose); Triticum aestivum [Van Den Ende 2003]
- neokestose + H2O -> D-fructose + sucrose; Avena sativa [Henson 1996]
- nystose + H2O -> ?; Helianthus tuberosus [Zhan 2018]
- nystose + H2O -> ? (40-50% activity compared to neokestose); Asparagus officinalis [Ueno 2018]
- nystose + H2O -> ? (52% activity compared to 1-kestose); Helianthus tuberosus [Xu 2015]
- nystose + H2O -> ? (58% activity compared to 1-kestose); Helianthus tuberosus [Xu 2015]
- nystose + H2O -> ? (66% activity compared to 1-kestose); Arctium lappa [Ueno 2011]
- phlein + H2O -> beta-D-fructose + ?; Triticum aestivum [Van Riet 2006]
- raffinose + H2O -> beta-D-fructofuranose + O6-alpha-D-galactopyranosyl-alpha-D-glucopyranoside; Bacillus sp. (in: Bacteria), Bacillus sp. (in: Bacteria) 11 [Uzunova 2001]
- raffinose + H2O -> beta-D-fructofuranose + O6-alpha-D-galactopyranosyl-alpha-D-glucopyranoside (18% of the activity toward inulin); Penicillium sp., Penicillium sp. TN-88 [Moriyama 2002]
- raffinose + H2O -> beta-D-fructofuranose + O6-alpha-D-galactopyranosyl-alpha-D-glucopyranoside (hydrolyzed at 69% of the activity with inulin); Kluyveromyces marxianus, Kluyveromyces marxianus Ys-1 [Singh 2007b]
- raffinose + H2O -> beta-D-fructose + alpha-D-galactopyranosyl-1,6-alpha-D-glucopyranose; Alternaria alternata [Hamdy 2002]
- raffinose + H2O -> beta-D-fructose + alpha-D-galactopyranosyl-1,6-alpha-D-glucopyranoside; Aspergillus fumigatus [Gill 2004]
- raffinose + H2O -> D-fructose + alpha-D-galactopyranosyl-1,6-alpha-D-glucopyranoside; Actinomyces naeslundii, Streptococcus mutans, Streptococcus mutans GS-5, Streptococcus salivarius [Norman 1995, Burne 1987, Takahashi 1985, Igarashi 1992]
- stachyose + H2O -> beta-D-fructose + alpha-D-galactopyranosyl-1,6-alpha-D-galactopyranosyl-1,6-alpha-D-galactopyranose; Aspergillus fumigatus [Gill 2004]
- sucrose + H2O -> ? (0.3% activity compared to 1-kestose); Helianthus tuberosus [Xu 2015]
- sucrose + H2O -> alpha-D-glucose + beta-D-fructose (3% enzyme activity in comparison to levan); Lactiplantibacillus pentosus [Paludan-Muller 2002]
- sucrose + H2O -> beta-D-fructofuranose + alpha-D-glucopyranose; Aspergillus awamori, Penicillium sp., Penicillium sp. TN-88, Aspergillus ficuum, Aspergillus ficuum JNSP5-06, Aspergillus niger, Aspergillus niger AF10, Bacillus sp. (in: Bacteria), Bacillus sp. (in: Bacteria) 11 [Kulminskaya 2003, Moriyama 2002, Jing 2003, Zhang 2004, Uzunova 2001]
- sucrose + H2O -> beta-D-fructofuranose + alpha-D-glucopyranose (highest activity); Kluyveromyces marxianus [Arrizon 2011]
- sucrose + H2O -> beta-D-fructose + alpha-D-glucose; Aspergillus fumigatus, Alternaria alternata [Gill 2004, Hamdy 2002]
- sucrose + H2O -> beta-D-fructose + alpha-D-glucose (100% activity); Triticum aestivum [Kawakami 2012]
- sucrose + H2O -> beta-D-fructose + D-glucose; Aspergillus awamori, Aspergillus awamori EI [Nagem 2004]
- sucrose + H2O -> D-fructose + D-glucose; Actinomyces naeslundii, Streptococcus mutans, Streptococcus mutans GS-5, Streptococcus salivarius, Penicillium sp., Penicillium sp. TN-88 [Norman 1995, Burne 1987, Takahashi 1985, Moriyama 2007]
- sucrose + H2O -> D-fructose + D-glucose (0.2% activity compared to 1-kestose); Arctium lappa [Ueno 2011]
- sucrose + H2O -> D-fructose + D-glucose (hydrolyzed at 177.6% of the activity with inulin); Kluyveromyces marxianus, Kluyveromyces marxianus Ys-1 [Singh 2007b]
- sucrose + H2O -> D-fructose + D-glucose (less than 1%, 2% and 15% activity towards 1 mM, 10 mM and 100 mM sucrose compared to levan); Phleum pratense [Tamura 2011]
- sucrose + H2O -> D-glucose + D-fructose; Helianthus tuberosus [Zhan 2018]
- wheat graminan + H2O -> ? (recombinant enzyme Wfh-sm3 is able to hydrolyze all components of wheat graminan); Triticum aestivum [Meguro-Maoka 2016]
- wheat graminan + H2O -> beta-D-fructose + ? (high degree of polymerization); Triticum aestivum [Kawakami 2005]

Metals and ions:
- Ba2+ (30 min at 30ÂșC, 1 mM, 118% of the relative activity without metal ions); Alternaria alternata [Hamdy 2002]
- Ba2+ (30 min at 30ÂșC, 10 mM, 140% of the relative activity without metal ions); Alternaria alternata [Hamdy 2002]
- Ba2+ (30 min at 30ÂșC, 5 mM, 132% of the relative activity without metal ions); Alternaria alternata [Hamdy 2002]
- Ca2+ (10% increase of activity at 20 mM Ca2+); Kluyveromyces marxianus [Arrizon 2011]
- Ca2+ (30 min at 30ÂșC, 1 mM, 118% of the relative activity without metal ions); Alternaria alternata [Hamdy 2002]
- Ca2+ (30 min at 30ÂșC, 5 mM, 108% of the relative activity without metal ions); Alternaria alternata [Hamdy 2002]
- Ca2+ (activating at concentrations of 1.0 mM); Papiliotrema aurea [Sheng 2008]
- Ca2+ (at 55ºC, pH 4.5, 5 mM, 138% of the relative activity without metal ions); Aspergillus niger [Zhang 2004]
- Ca2+ (maximal increase in activity: 1.2fold); Kluyveromyces marxianus [Singh 2007b]
- Co2+ (1.0 mM, pH 5.0, at 30ºC, 117% of the relative activity without any added compound); Penicillium sp. [Moriyama 2002]
- Co2+ (slight stimulation); Streptococcus mutans [Burne 1987]
- Cu2+ (activating at concentrations of 1.0 mM); Papiliotrema aurea [Sheng 2008]
- Fe2+ (activating at concentrations of 1.0 mM); Papiliotrema aurea [Sheng 2008]
- Fe2+ (at 55ºC, pH 4.5, 5 mM, 123% of the relative activity without metal ions); Aspergillus niger [Zhang 2004]
- K+ (activating at concentrations of 1.0 mM); Papiliotrema aurea [Sheng 2008]
- Mg2+ (2 mM used in assay conditions); Lolium perenne [Gasperl 2015]
- Mg2+ (30 min at 30ÂșC, 1 mM, 110% of the relative activity without metal ions); Alternaria alternata [Hamdy 2002]
- Mn2+ (1.0 mM, pH 5.0, at 30ºC, 127% of the relative activity without any added compound); Penicillium sp. [Moriyama 2002]
- Mn2+ (30 min at 30ÂșC, 1 mM, 109% of the relative activity without metal ions); Alternaria alternata [Hamdy 2002]
- Mn2+ (at 55ºC, pH 4.5, 5 mM, 112% of the relative activity without metal ions); Aspergillus niger [Zhang 2004]
- Mn2+ (maximal increase in activity: 2.4fold); Kluyveromyces marxianus [Singh 2007b]
- Mn2+ (slight stimulation); Streptococcus mutans, Streptococcus salivarius [Burne 1987, Takahashi 1985]
- Na+ (activating at concentrations of 1.0 mM); Papiliotrema aurea [Sheng 2008]
- Zn2+ (activating); Papiliotrema aurea [Sheng 2008]

Activators (+):
- the extracellular enzyme activity increases when sucrose ester S-770 is added to the basal medium; Aspergillus niger [Zhang 2006]
- water stress activates; Triticum aestivum [Yang 2004]
- DDT (at 55ºC, pH 4.5, 5 mM, 121% of the relative activity without metal ions); Aspergillus niger [Zhang 2004]
- EDTA (slight stimulatuion after 30 min of incubation); Streptococcus salivarius [Takahashi 1985]
- KCN (slight stimulatuion after 30 min of incubation); Streptococcus salivarius [Takahashi 1985]

Inhibitors (-):
- fructanohydrolase biosynthesis in the basal medium is reduced drastically with the addition of actinomycin D; Aspergillus niger [Zhang 2006]
- glucose and fructose (20 mM) do not affect 1-FEHa activity; Lolium perenne [Lothier 2007]
- glycosylation of 1-FEH IIa affected overall enzyme activity; Cichorium intybus [Le Roy 2007a]
- no inhibited by EDTA and 2-mercaptoethanol; Aspergillus niger [Zhang 2004]
- not inhibited by sucrose; Triticum aestivum [Van Riet 2006]
- 1,10-phenanthroline (strong inhibitor, after preincubation of the purified enzyme for 1 h at 0°C); Papiliotrema aurea [Sheng 2008]
- 2,5 dideoxy-2,5-imino-D-mannitol; Cichorium intybus [Verhaest 2007]
- Ag+; Streptococcus mutans, Streptococcus salivarius [Burne 1987, Takahashi 1985]
- Ag+ (1.0 mM, pH 5.0, at 30ºC, 100% inhibition); Penicillium sp. [Moriyama 2002]
- Ag+ (decreased activity at concentrations of 1.0 mM); Papiliotrema aurea [Sheng 2008]
- Ag+ (more than 50% of residual enzymatic activity at 20 mM); Kluyveromyces marxianus [Arrizon 2011]
- Ag+ (potent inhibitor below 1 mM); Kluyveromyces marxianus [Singh 2007b]
- Al3+ (at 55ºC, pH 4.5, 5 mM, 89% inhibition); Aspergillus niger [Zhang 2004]
- Ba2+ (more than 50% of residual enzymatic activity at 20 mM); Kluyveromyces marxianus [Arrizon 2011]
- CaCl2 (partially); Cichorium intybus [De Roover 1999]
- Co2+; Lactiplantibacillus pentosus [Paludan-Muller 2002]
- Co2+ (30 min at 30ÂșC, 10 mM, 70% inhibition; 30 min at 30ÂșC, 1 mM, 17% inhibition; 30 min at 30ÂșC, 5 mM, 39% inhibition); Alternaria alternata [Hamdy 2002]
- Cu2+; Streptococcus salivarius, Lactiplantibacillus pentosus [Takahashi 1985, Paludan-Muller 2002]
- Cu2+ (1.0 mM, pH 5.0, at 30ºC, 26% inhibition); Penicillium sp. [Moriyama 2002]
- Cu2+ (30 min at 30ÂșC, 10 mM, 100% inhibition; 30 min at 30ÂșC, 1 mM, 23% inhibition; 30 min at 30ÂșC, 5 mM, 87% inhibition); Alternaria alternata [Hamdy 2002]
- Cu2+ (at 55ºC, pH 4.5, 5 mM, 20% inhibition); Aspergillus niger [Zhang 2004]
- Cu2+ (less than 50% of residual enzymatic activity at 20 mM); Kluyveromyces marxianus [Arrizon 2011]
- Cu2+ (partially); Streptococcus mutans [Burne 1987]
- CuSO4 (1 mM, 47% inhibition); Kluyveromyces marxianus [Singh 2007b]
- D-fructose; Cichorium intybus [Verhaest 2007]
- D-glucose (at 55ºC, pH 4.5, concentration higher than 2%); Aspergillus niger [Zhang 2004]
- D-glucose (competitive inhibitor); Aspergillus ficuum [Mutanda 2009]
- EDTA; Lactiplantibacillus pentosus, Kluyveromyces marxianus [Paludan-Muller 2002, Arrizon 2011]
- EDTA (1 mM, 50% inhibition); Kluyveromyces marxianus [Singh 2007b]
- EDTA (1 mM, 63% of inhibition); Aspergillus fumigatus [Gill 2004]
- EDTA (1.0 mM, pH 5.0, at 30ºC, 12% inhibition); Penicillium sp. [Moriyama 2002]
- EDTA (30 min at 30ÂșC, 10 mM, 10% inhibition; 30 min at 30ÂșC, 5 mM, 9% inhibition); Alternaria alternata [Hamdy 2002]
- EDTA (partially); Cichorium intybus [De Roover 1999]
- EDTA (strong inhibitor, after preincubation of the purified enzyme for 1 h at 0°C); Papiliotrema aurea [Sheng 2008]
- Fe2(SO4)3 (1 mM, 38% inhibition); Kluyveromyces marxianus [Singh 2007b]
- Fe2+; Lactiplantibacillus pentosus [Paludan-Muller 2002]
- Fe2+ (more than 50% of residual enzymatic activity at 20 mM); Kluyveromyces marxianus [Arrizon 2011]
- Fe3+; Streptococcus salivarius, Streptococcus mutans [Takahashi 1985, Igarashi 1992]
- Fe3+ (1.0 mM, pH 5.0, at 30ºC, 62% inhibition); Penicillium sp. [Moriyama 2002]
- Fe3+ (30 min at 30ÂșC, 10 mM, 86% inhibition; 30 min at 30ÂșC, 1 mM, 19% inhibition; 30 min at 30ÂșC, 5 mM, 60% inhibition); Alternaria alternata [Hamdy 2002]
- Fe3+ (at 55ºC, pH 4.5, 5 mM, 45% inhibition); Aspergillus niger [Zhang 2004]
- Fe3+ (more than 50% of residual enzymatic activity at 20 mM); Kluyveromyces marxianus [Arrizon 2011]
- Hg2+; Streptococcus mutans, Streptococcus salivarius [Burne 1987, Takahashi 1985, Igarashi 1992]
- Hg2+ (1 mM, 100% of inhibition); Aspergillus fumigatus [Gill 2004]
- Hg2+ (1.0 mM, pH 5.0, at 30ºC, 100% inhibition); Penicillium sp. [Moriyama 2002]
- Hg2+ (30 min at 30ÂșC, 10 mM, 85% inhibition; 30 min at 30ÂșC, 1 mM, 26% inhibition; 30 min at 30ÂșC, 5 mM, 57% inhibition); Alternaria alternata [Hamdy 2002]
- Hg2+ (at 55ºC, pH 4.5, 5 mM, 91% inhibition); Aspergillus niger [Zhang 2004]
- Hg2+ (decreased activity at concentrations of 1.0 mM); Papiliotrema aurea [Sheng 2008]
- Hg2+ (less than 50% of residual enzymatic activity at 20 mM); Kluyveromyces marxianus [Arrizon 2011]
- Hg2+ (potent inhibitor below 1mM); Kluyveromyces marxianus [Singh 2007b]
- inulin; Papiliotrema aurea [Sheng 2008]
- iodoacetate (30 min at 30ÂșC, 10 mM, 87% inhibition; 30 min at 30ÂșC, 1 mM, 38% inhibition; 30 min at 30ÂșC, 5 mM, 57% inhibition); Alternaria alternata [Hamdy 2002]
- iodoacetic acid (strong inhibitor, after preincubation of the purified enzyme for 1 h at 0°C); Papiliotrema aurea [Sheng 2008]
- Mg2+ (at 55ºC, pH 4.5, 5 mM, 41% inhibition); Aspergillus niger [Zhang 2004]
- Mg2+ (decreased activity at concentrations of 1.0 mM); Papiliotrema aurea [Sheng 2008]
- Mn2+ (30 min at 30ÂșC, 10 mM, 20% inhibition); Alternaria alternata [Hamdy 2002]
- Mn2+ (less than 50% of residual enzymatic activity at 20 mM); Kluyveromyces marxianus [Arrizon 2011]
- N-bromosuccinimide (1.0 mM, pH 5.0, at 30ºC, 100% inhibition); Penicillium sp. [Moriyama 2002]
- p-chloromercuribenzoate; Lactiplantibacillus pentosus [Paludan-Muller 2002]
- p-chloromercuribenzoate (1.0 mM, pH 5.0, at 30ºC, 65% inhibition); Penicillium sp. [Moriyama 2002]
- p-chloromercuribenzoate (presence of cysteine protects against inactivation but no recovery); Streptococcus salivarius [Takahashi 1985]
- phenylmethanesulfonyl fluoride (strong inhibitor, after preincubation of the purified enzyme for 1 h at 0°C); Papiliotrema aurea [Sheng 2008]
- SDS (final concentration of 10.0 mM); Papiliotrema aurea [Sheng 2008]
- Sodium arsenate (30 min at 30ÂșC, 10 mM, 50% inhibition; 30 min at 30ÂșC, 1 mM, 20% inhibition; 30 min at 30ÂșC, 5 mM, 38% inhibition); Alternaria alternata [Hamdy 2002]
- sodium arsenite (30 min at 30ÂșC, 10 mM, 58% inhibition; 30 min at 30ÂșC, 1 mM, 28% inhibition; 30 min at 30ÂșC, 5 mM, 41% inhibition); Alternaria alternata [Hamdy 2002]
- sucrose; Cichorium intybus, Arabidopsis thaliana, Beta vulgaris [De Roover 1999, Van den Ende 2004, Le Roy 2007b]
- sucrose (13% inhibition of isoform 1-FEH I at 10 mM and 49% inhibition at 100 mM sucrose; 21% inhibition of isoform 1-FEH II at 10 mM and 65% at 100 mM sucrose); Helianthus tuberosus [Xu 2015]
- sucrose (63% inhibition by 10 mM sucrose, wild-type enzyme. Mutant enzymes W82L and S101L are not inhibited by sucrose. W82 and S101 are important for binding sucrose as inhibitor); Cichorium intybus [Verhaest 2007]
- sucrose (70-90% inhibition at 10-40 mM); Lolium perenne [Lothier 2014]
- sucrose (90% inhibition at 20 mM); Lolium perenne [Lothier 2007]
- sucrose (the inhibitory effect of sucrose is 4% at 10 mM sucrose and 23% at 100 mM sucrose); Phleum pratense [Tamura 2011]
- Tris; Streptococcus salivarius [Takahashi 1985]
- Zn2+; Streptococcus mutans, Lactiplantibacillus pentosus [Igarashi 1992, Paludan-Muller 2002]
- Zn2+ (30 min at 30ÂșC, 10 mM, 66% inhibition; 30 min at 30ÂșC, 1 mM, 22% inhibition; 30 min at 30ÂșC, 5 mM, 39% inhibition); Alternaria alternata [Hamdy 2002]
- Zn2+ (at 55ºC, pH 4.5, 5 mM, 8% inhibition); Aspergillus niger [Zhang 2004]
- Zn2+ (less than 50% of residual enzymatic activity at 20 mM); Kluyveromyces marxianus [Arrizon 2011]

Ki:
- 3.5 mM for sucrose; Cichorium intybus [Verhaest 2007]

KM:
- 20.06 mg/ml for inulin; Papiliotrema aurea [Sheng 2008]
- Michaelis-Menten kinetics; Aspergillus awamori, Aspergillus niger [Kulminskaya 2003, Zhang 2004]
- 0.05 mM for inulin (at 37ºC, pH 4.5); Aspergillus awamori [Kulminskaya 2003]
- 0.0926 mM for inulin (at 40ºC, pH 5.0); Penicillium sp. [Moriyama 2002]
- 0.21 mM for levanotriose (at 37ºC, pH 4.5); Aspergillus awamori [Kulminskaya 2003]
- 0.22 mM for inulin (InuE:D' hybrid); Penicillium sp. [Moriyama 2007]
- 0.25 mM for inulin; Aspergillus fumigatus [Gill 2004]
- 0.6 mM for 1-kestose (in 50 mM sodium acetate buffer, pH 5.0, at 30°C); Arabidopsis thaliana [Le Roy 2007b]
- 0.94 mM for inulotetraose (at 37ºC, pH 4.5); Aspergillus awamori [Kulminskaya 2003]
- 1.01 mM for levanohexaose (at 37ºC, pH 4.5); Aspergillus awamori [Kulminskaya 2003]
- 1.02 mM for inulohexaose (at 37ºC, pH 4.5); Aspergillus awamori [Kulminskaya 2003]
- 1.08 mM for inulopentaose (at 37ºC, pH 4.5); Aspergillus awamori [Kulminskaya 2003]
- 1.1 mM for inuloheptaose (at 37ºC, pH 4.5); Aspergillus awamori [Kulminskaya 2003]
- 1.63 mM for inulotriose (at 37ºC, pH 4.5); Aspergillus awamori [Kulminskaya 2003]
- 1.8 mM for levan (purified enzyme, at pH 5.0 and 50°C); Kluyveromyces marxianus [Arrizon 2011]
- 10.2 mM for levanopentaose (at 37ºC, pH 4.5); Aspergillus awamori [Kulminskaya 2003]
- 111 mM for sucrose (InuE); Penicillium sp. [Moriyama 2007]
- 12.9 mM for Agave tequilana fructan (purified enzyme, at pH 5.0 and 50°C); Kluyveromyces marxianus [Arrizon 2011]
- 2.57 mM for inulin (at 55ºC, pH 4.5); Aspergillus niger [Zhang 2004]
- 2.7 mM for raffinose (pH 5.5, 50°C); Kluyveromyces marxianus [Singh 2007b]
- 2.74 mM for levanotetraose (at 37ºC, pH 4.5); Aspergillus awamori [Kulminskaya 2003]
- 25.3 mM for sucrose (pH 5.5, 50°C); Kluyveromyces marxianus [Singh 2007b]
- 27.8 mM for Actilight (purified enzyme, at pH 5.0 and 55°C); Kluyveromyces marxianus [Arrizon 2011]
- 29.1 mM for sucrose (purified enzyme, at pH 5.0 and 55°C); Kluyveromyces marxianus [Arrizon 2011]
- 3 mM for inulin (InuE); Penicillium sp. [Moriyama 2007]
- 3.4 mM for inulin (pH 5.5, 50°C); Kluyveromyces marxianus [Singh 2007b]
- 3.72 mM for Inulobiose (at 37ºC, pH 4.5); Aspergillus awamori [Kulminskaya 2003]
- 4.75 mM for inulin (incubation at 50°C, 1 h); Aspergillus ficuum [Mutanda 2009]
- 40 mM for sucrose (at 37ºC, pH 4.5); Aspergillus awamori [Kulminskaya 2003]
- 48.7 mM for sucrose (InuE:D' hybrid); Penicillium sp. [Moriyama 2007]
- 66 mM for inulin (at 55ÂșC, pH 4.6); Alternaria alternata [Hamdy 2002]
- 7 mM for 1-kestose (pH 5.0, 30°C); Triticum aestivum [Van Den Ende 2003]
- 7.16 mM for inulin (purified enzyme, at pH 5.0 and 55°C); Kluyveromyces marxianus [Arrizon 2011]

kcat:
- 0.1 s-1 for inulin (purified enzyme, at pH 5.0 and 55°C); Kluyveromyces marxianus [Arrizon 2011]
- 0.33 s-1 for levan (purified enzyme, at pH 5.0 and 50°C); Kluyveromyces marxianus [Arrizon 2011]
- 0.9 s-1 for Agave tequilana fructan (purified enzyme, at pH 5.0 and 50°C); Kluyveromyces marxianus [Arrizon 2011]
- 1.09 s-1 for Actilight (purified enzyme, at pH 5.0 and 55°C); Kluyveromyces marxianus [Arrizon 2011]
- 1.27 s-1 for sucrose (purified enzyme, at pH 5.0 and 55°C); Kluyveromyces marxianus [Arrizon 2011]
- 1110 s-1 for inulin (InuE:D' hybrid); Penicillium sp. [Moriyama 2007]
- 21 s-1 for 1-kestose (in 50 mM sodium acetate buffer, pH 5.0, at 30°C); Arabidopsis thaliana [Le Roy 2007b]
- 3330 s-1 for sucrose (InuE:D' hybrid); Penicillium sp. [Moriyama 2007]
- 500 s-1 for inulin (InuE); Penicillium sp. [Moriyama 2007]
- 5000 s-1 for sucrose (InuE); Penicillium sp. [Moriyama 2007]

kcat/KM:
- 0.1 mM-1 s-1 for inulin (purified enzyme, at pH 5.0 and 55°C); Kluyveromyces marxianus [Arrizon 2011]
- 0.18 mM-1 s-1 for levan (purified enzyme, at pH 5.0 and 50°C); Kluyveromyces marxianus [Arrizon 2011]
- 0.9 mM-1 s-1 for Agave tequilana fructan (purified enzyme, at pH 5.0 and 50°C); Kluyveromyces marxianus [Arrizon 2011]
- 1.09 mM-1 s-1 for Actilight (purified enzyme, at pH 5.0 and 55°C); Kluyveromyces marxianus [Arrizon 2011]
- 1.27 mM-1 s-1 for sucrose (purified enzyme, at pH 5.0 and 55°C); Kluyveromyces marxianus [Arrizon 2011]

Specific activity:
- 171 U/mg of protein; Aspergillus fumigatus [Gill 2004]
- 19.0 ?mol/min/ml, for sucrose, pH 7, at 60ºC; Bacillus sp. (in: Bacteria) [Uzunova 2001]
- 2.0 ?mol/min/ml, for inulin, pH 7, at 60ºC; Bacillus sp. (in: Bacteria) [Uzunova 2001]
- 6.2 ?mol/min/ml, for raffinose, pH 7, at 60ºC; Bacillus sp. (in: Bacteria) [Uzunova 2001]
- the levanase preparation exhibited an activity of 1116 U/ml towards levan; Paenibacillus amylolyticus [Shi 2019]
- 0.2 µmol/min/mg (reaction mixture consists of 0.1 ml purified inulinase, 0.9 ml acetate buffer, 20 g/l inulin; incubation at 50°C for 10 min; reaction inactivated at 100°C for 10 min); Papiliotrema aurea [Sheng 2008]
- 1.765 µmol/min/mg (enzyme from supernatant, at pH 6.5 and 30°C); Arctium lappa [Ueno 2011]
- 12.2 µmol/min/mg (isoform 1-FEH w1); Triticum aestivum [Van Den Ende 2003]
- 12300 µmol/min/mg (pH 5.0, 50°C); Aspergillus ficuum [Mutanda 2009]
- 13.65 µmol/min/mg (native protein, pH 5.0); Triticum aestivum [Van Riet 2006]
- 14.6 µmol/min/mg (isoform 1-FEH w1); Triticum aestivum [Van Den Ende 2003]
- 15 µmol/min/mg (purified recombinant enzyme, pH 5.0, 30°C); Asparagus officinalis [Ueno 2018]
- 150 µmol/min/mg (substrate: sucrose, recombinant InuE); Penicillium sp. [Moriyama 2007]
- 156 µmol/min/mg (at 55ºC, pH 4.5); Aspergillus niger [Zhang 2004]
- 171 µmol/min/mg (substrate: sucrose, InuE:D' hybrid); Penicillium sp. [Moriyama 2007]
- 25.9 µmol/min/mg (purified native enzyme, pH 5.0, 30°C); Asparagus officinalis [Ueno 2018]
- 26.6 µmol/min/mg (protein expressed in Pichia pastoris, pH 5.0); Triticum aestivum [Van Riet 2006]
- 261 µmol/min/mg; Lactiplantibacillus pentosus [Paludan-Muller 2002]
- 280 µmol/min/mg (substrate: inulin,InuE:D' hybrid); Penicillium sp. [Moriyama 2007]
- 4.02 µmol/min/mg (crude extract, at pH 5.0 and 50°C); Kluyveromyces marxianus [Arrizon 2011]
- 40.4 µmol/min/mg (substrate: inulin, recombinant InuE); Penicillium sp. [Moriyama 2007]
- 413 µmol/min/mg; Kluyveromyces marxianus [Singh 2007b]
- 49.5 µmol/min/mg (after 12.3fold purification, at pH 5.0 and 50°C); Kluyveromyces marxianus [Arrizon 2011]
- 73.4 µmol/min/mg (after 41.6fold purification, at pH 6.5 and 30°C); Arctium lappa [Ueno 2011]
- 743 µmol/min/mg (inulin, at 40ºC, pH 5.0); Penicillium sp. [Moriyama 2002]
- 93.8 µmol/min/mg (sucrose, at 40ºC, pH 5.0); Penicillium sp. [Moriyama 2002]

Enzyme: EC 3.2.1.80: fructan beta-fructosidase.

References:
[Norman 1995] Norman, J.M.; Bunny, K.L.; Giffard, P.M. Characterization of levJ, a sucrase/fructanase-encoding gene from Actinomyces naeslundii T14V, and comparison of its product with other sucrose-cleaving enzymes (1995), Gene, 152, 93-98.
[Burne 1987] Burne, R.A.; Schilling, K.; Bowen, W.H.; Yasbin, R.E. Expression, purification, and characterization of an exo-beta-D-fructosidase of Streptococcus mutans (1987), J. Bacteriol., 169, 4507-4517.
[Takahashi 1985] Takahashi, N.; Mizuno, F.; Takamori, K. Purification and preliminary characterization of exo-beta-D-fructosidase in Streptococcus salivarius KTA-19 (1985), Infect. Immun., 47, 271-276.
[Igarashi 1992] Igarashi, T.; Yakamoto, A.; Goto, N. Characterization of an exo-beta-D-fructosidase from Streptococcus mutants ingbritt (1992), Microbiol. Immunol., 36, 643-647.
[Henson 1996] Henson, C.A.; Livingston III, D.P. Purification and characterization of an oat fructan exohydrolase that preferentially hydrolyzes beta-2,6-fructans (1996), Plant Physiol., 110, 639-644.
[De Roover 1999] De Roover, J.; Van Laere, A.; De Winter, M.; Timmermanns, J.W.; Van den Ende, W. Purification and properties of a second fructan exohydrolase from the roots of Chicorium intybus (1999), Physiol. Plant., 106, 28-34.
[Gill 2004] Gill, P.K.; Manhas, R.K.; Singh, J.; Singh, P. Purification and characterization of an exoinulinase from Aspergillus fumigatus (2004), Appl. Biochem. Biotechnol., 117, 19-32.
[Kulminskaya 2003] Kulminskaya, A.A.; Arand, M.; Eneyskaya, E.V.; Ivanen, D.R.; Shabalin, K.A.; Shishlyannikov, S.M.; Saveliev, A.N.; Korneeva, O.S.; Neustroev, K.N. Biochemical characterization of Aspergillus awamori exoinulinase: substrate binding characteristics and regioselectivity of hydrolysis (2003), Biochim. Biophys. Acta, 1650, 22-29.
[Moriyama 2002] Moriyama, S.; Akimoto, H.; Suetsugu, N.; Kawasaki, S.; Nakamura, T.; Ohta, K. Purification and properties of an extracellular exoinulinase from Penicillium sp. strain TN-88 and sequence analysis of the encoding gene (2002), Biosci. Biotechnol. Biochem., 66, 1887-1896.
[Jing 2003] Jing, W.; Zhengyu, J.; Bo, J.; Xueming, X. Separation and identification of exo- and endoinulinase from Aspergillus ficuum (2003), Curr. Microbiol., 47, 109-112.
[Hamdy 2002] Hamdy, H.S. Purification and some important characters of extracellular inulinase of Alternaria alternata (Fr.) Keissler (2002), Indian J. Exp. Biol., 40, 1393-1398.
[Van den Ende 2003] Van den Ende, W.; De Coninck, B.; Clerens, S.; Vergauwen, R.; Van Laere, A. Unexpected presence of fructan 6-exohydrolases (6-FEHs) in non-fructan plants: characterization, cloning, mass mapping and functional analysis of a novel 'cell-wall invertase-like' specific 6-FEH from sugar beet (Beta vulgaris L.) (2003), Plant J., 36, 697-710.
[Van Den Ende 2003] Van Den Ende, W.; Clerens, S.; Vergauwen, R.; Van Riet, L.; Van Laere, A.; Yoshida, M.; Kawakami, A. Fructan 1-exohydrolases. beta-(2,1)-trimmers during graminan biosynthesis in stems of wheat? Purification, characterization, mass mapping, and cloning of two fructan 1-exohydrolase isoforms (2003), Plant Physiol., 131, 621-631.
[Zhang 2004] Zhang, L.; Zhao, C.; Zhu, D.; Ohta, Y.; Wang, Y. Purification and characterization of inulinase from Aspergillus niger AF10 expressed in Pichia pastoris (2004), Protein Expr. Purif., 35, 272-275.
[Paludan-Muller 2002] Paludan-Muller, C.; Gram, L.; Rattray, F.P. Purification and characterisation of an extracellular fructan beta-fructosidase from a Lactobacillus pentosus strain isolated from fermented fish (2002), Syst. Appl. Microbiol., 25, 13-20.
[Uzunova 2001] Uzunova, K.; Vassileva, A.; Kambourova, M.; Ivanova, V.; Spasova, D.; Mandeva, R.; Derekova, A.; Tonkova, A. Production and properties of a bacterial thermostable exo-inulinase (2001), Z. Naturforsch. C, 56, 1022-1028.
[Yang 2004] Yang, J.; Zhang, J.; Wang, Z.; Zhu, Q.; Liu, L. Activities of fructan- and sucrose-metabolizing enzymes in wheat stems subjected to water stress during grain filling (2004), Planta, 220, 331-343.
[Kawakami 2005] Kawakami, A.; Yoshida, M.; Van den Ende, W. Molecular cloning and functional analysis of a novel 6&1-FEH from wheat (Triticum aestivum L.) preferentially degrading small graminans like bifurcose (2005), Gene, 358, 93-101.
[Van Riet 2006] Van Riet, L.; Nagaraj, V.; Van den Ende, W.; Clerens, S.; Wiemken, A.; van Laere, A. Purification, cloning and functional characterization of a fructan 6-exohydrolase from wheat (Triticum aestivum L.) (2006), J. Exp. Bot., 57, 213-223.
[Nagem 2004] Nagem, R.A.; Rojas, A.L.; Golubev, A.M.; Korneeva, O.S.; Eneyskaya, E.V.; Kulminskaya, A.A.; Neustroev, K.N.; Polikarpov, I. Crystal structure of exo-inulinase from Aspergillus awamori: the enzyme fold and structural determinants of substrate recognition (2004), J. Mol. Biol., 344, 471-480.
[De Coninck 2005] De Coninck, B.; Le Roy, K.; Francis, I.; Clerens, S.; Vergauwen, R.; Halliday, A.M.; Smith, S.M.; Van Laere, A.; van den Ende, W. Arabidopsis AtcwINV3 and 6 are not invertases but are fructan exohydrolases (FEHs) with different substrate specificities (2005), Plant Cell Environ., 28, 432-443.
[Van den Ende 2004] Van den Ende, W.; De Coninck, B.; Van Laere, A. Plant fructan exohydrolases: a role in signaling and defense? (2004), Trends Plant Sci., 9, 523-528.
[Zhang 2006] Zhang, W.; Ge, X. Improvement of fructanohydrolase production in Aspergillus niger SL-09 by sucrose ester (2006), Food Technol. Biotechnol., 44, 59-64.
[Moriyama 2007] Moriyama, S.; Ohta, K. Functional characterization and evolutionary implication of the internal 157-amino-acid sequence of an exoinulinase from Penicillium sp. strain TN-88 (2007), J. Biosci. Bioeng., 103, 293-297.
[Lothier 2007] Lothier, J.; Lasseur, B.; Le Roy, K.; Van Laere, A.; Prudhomme, M.P.; Barre, P.; Van den Ende, W.; Morvan-Bertrand, A. Cloning, gene mapping, and functional analysis of a fructan 1-exohydrolase (1-FEH) from Lolium perenne implicated in fructan synthesis rather than in fructan mobilization (2007), J. Exp. Bot., 58, 1969-1983.
[Singh 2007b] Singh, R.S.; Dhaliwal, R.; Puri, M. Partial purification and characterization of exoinulinase from Kluyveromyces marxianus YS-1 for preparation of high-fructose syrup (2007), J. Microbiol. Biotechnol., 17, 733-738.
[Verhaest 2007] Verhaest, M.; Lammens, W.; Le Roy, K.; De Ranter, C.J.; Van Laere, A.; Rabijns, A.; Van den Ende, W. Insights into the fine architecture of the active site of chicory fructan 1-exohydrolase: 1-kestose as substrate vs sucrose as inhibitor (2007), New Phytol., 174, 90-100.
[Le Roy 2007a] Le Roy, K.; Verhaest, M.; Rabijns, A.; Clerens, S.; Van Laere, A.; Van den Ende, W. N-glycosylation affects substrate specificity of chicory fructan 1-exohydrolase: evidence for the presence of an inulin binding cleft (2007), New Phytol., 176, 317-324.
[Le Roy 2007b] Le Roy, K.; Lammens, W.; Verhaest, M.; De Coninck, B.; Rabijns, A.; Van Laere, A.; Van den Ende, W. Unraveling the difference between invertases and fructan exohydrolases: a single amino acid (Asp-239) substitution transforms Arabidopsis cell wall invertase1 into a fructan 1-exohydrolase (2007), Plant Physiol., 145, 616-625.
[Sheng 2008] Sheng, J.; Chi, Z.; Gong, F.; Li, J. Purification and Characterization of Extracellular Inulinase from a Marine Yeast Cryptococcus aureus G7a and Inulin Hydrolysis by the Purified Inulinase (2008), Appl. Biochem. Biotechnol., 144, 111-121.
[Mutanda 2009] Mutanda, T.; Wilhelmi, B.; Whiteley, C.G. Controlled production of fructose by an exoinulinase from Aspergillus ficuum (2009), Appl. Biochem. Biotechnol., 159, 65-77.
[Arrizon 2011] Arrizon, J.; Morel, S.; Gschaedler, A.; Monsan, P. Purification and substrate specificities of a fructanase from Kluyveromyces marxianus isolated from the fermentation process of Mezcal (2011), Biores. Technol., 102, 3298-3303.
[Ueno 2011] Ueno, K.; Ishiguro, Y.; Yoshida, M.; Onodera, S.; Shiomi, N. Cloning and functional characterization of a fructan 1-exohydrolase (1-FEH) in edible burdock (Arctium lappa L.) (2011), Chem. Cent. J., 5, 16.
[Tamura 2011] Tamura, K.I.; Sanada, Y.; Tase, K.; Komatsu, T.; Yoshida, M. Pp6-FEH1 encodes an enzyme for degradation of highly polymerized levan and is transcriptionally induced by defoliation in timothy (Phleum pratense L.) (2011), J. Exp. Bot., 62, 3421-3431.
[Kawakami 2012] Kawakami, A.; Yoshida, M. Graminan breakdown by fructan exohydrolase induced in winter wheat inoculated with snow mold (2012), J. Plant Physiol., 169, 294-302.
[Lothier 2014] Lothier, J.; Van Laere, A.; Prudhomme, M.P.; Van den Ende, W.; Morvan-Bertrand, A. Cloning and characterization of a novel fructan 6-exohydrolase strongly inhibited by sucrose in Lolium perenne (2014), Planta, 240, 629-643.
[Shi 2019] Shi, Q.; Hou, Y.; Xu, Y.; Moerkeberg Krogh, K.B.R.; Tenkanen, M. Enzymatic analysis of levan produced by lactic acid bacteria in fermented doughs (2019), Carbohydr. Polym., 208, 285-293 .
[Gasperl 2015] Gasperl, A.; Morvan-Bertrand, A.; Prudhomme, M.P.; van der Graaff, E.; Roitsch, T. A simple and fast kinetic assay for the determination of fructan exohydrolase activity in perennial ryegrass (Lolium perenne L.) (2015), Front. Plant Sci., 6, 1154 .
[Xu 2015] Xu, H.; Liang, M.; Xu, L.; Li, H.; Zhang, X.; Kang, J.; Zhao, Q.; Zhao, H. Cloning and functional characterization of two abiotic stress-responsive Jerusalem artichoke (Helianthus tuberosus) fructan 1-exohydrolases (1-FEHs) (2015), Plant Mol. Biol., 87, 81-98 .
[Zhan 2018] Zhan, W.; Jin, L.; Jiao, J.; Zhang, X.; Zhang, Y.; Zhao, H.; Liang, M. Expression and purification of plant fructan exohydrolases and their potential applications in fructose production (2018), Int. J. Biol. Macromol., 108, 9-17 .
[Ueno 2018] Ueno, K.; Sonoda, T.; Yoshida, M.; Shiomi, N.; Onodera, S. Purification, characterization, and functional analysis of a novel 6G&1-FEH mainly hydrolyzing neokestose from Asparagus (2018), J. Exp. Bot., 69, 4295-4308 .
[Meguro-Maoka 2016] Meguro-Maoka, A.; Yoshida, M. Analysis of seasonal expression levels of wheat fructan exohydrolase (FEH) genes regulating fructan metabolism involved in wintering ability (2016), J. Plant Physiol., 191, 54-62 .